MNXR164093: reaction in the MetaNetX namespace

Reaction: dinoflagellate luciferin (MNXM1371760) + Mg(2+) (MNXM653) = chlorophyllide a (MNXM735407) + O2 (MNXM735438)
Not balanced or not checked.

The same reaction in each source database:
- MetaCyc RXN-18837: chlorophyllide a + dioxygen => dinoflagellate luciferin + Mg2+
